Equation: 2 (2E,6E)-farnesyl diphosphate = presqualene diphosphate + diphosphate
Left side:
- 2 x (2E,6E)-farnesyl diphosphate [2-trans,6-trans-farnesyl diphosphate(3−)]: CHEBI:175763; formula C15H25O7P2, charge -3; SMILES CC(C)=CCC/C(C)=C/CC/C(C)=C/COP(=O)([O-])OP(=O)([O-])[O-]
Right side:
- presqualene diphosphate [presqualene diphosphate(3−)]: CHEBI:57310; formula C30H49O7P2, charge -3; SMILES CC(C)=CCC/C(C)=C/CC/C(C)=C/[C@H]1[C@H](COP(=O)([O-])OP(=O)([O-])[O-])[C@@]1(C)CC/C=C(\C)CCC=C(C)C
- diphosphate [diphosphate(3−)]: CHEBI:33019; formula HO7P2, charge -3; SMILES O=P([O-])([O-])OP(=O)([O-])O
Reaction SMILES (left to right): CC(C)=CCC/C(C)=C/CC/C(C)=C/COP(=O)([O-])OP(=O)([O-])[O-].CC(C)=CCC/C(C)=C/CC/C(C)=C/COP(=O)([O-])OP(=O)([O-])[O-]>>CC(C)=CCC/C(C)=C/CC/C(C)=C/[C@H]1[C@H](COP(=O)([O-])OP(=O)([O-])[O-])[C@@]1(C)CC/C=C(\C)CCC=C(C)C.O=P([O-])([O-])OP(=O)([O-])O
Status: approved, chemically balanced.

Enzymes curated in Swiss-Prot (9 proteins, 9 organisms):
- Botryococcus braunii (Green alga): SSL-1 (G0Y286; experimental; PMID:21746901)
- Homo sapiens (Human): FDFT1 (P37268; physiological direction left-to-right; experimental; PMID:10896663, PMID:24531458)
- Rhodopseudomonas palustris (strain ATCC BAA-98 / CGA009): hpnD (Q6N3F2; experimental; PMID:26258173)
- Zymomonas mobilis subsp. mobilis (strain ATCC 31821 / ZM4 / CP4): hpnD (H2VFR7; experimental; PMID:26258173)
- Bos taurus (Bovine): FDFT1 (Q32KR6; physiological direction left-to-right; by similarity)
- Mus musculus (Mouse): Fdft1 (P53798; physiological direction left-to-right; by similarity)
- Pongo abelii (Sumatran orangutan) (Pongo pygmaeus abelii): FDFT1 (Q5R6U3; physiological direction left-to-right; by similarity)
- Rattus norvegicus (Rat): Fdft1 (Q02769; physiological direction left-to-right; by similarity)
- Sinorhizobium fredii (strain NBRC 101917 / NGR234): NGR_a00440 (P55350; by similarity)

Literature: PMID:16020541, PMID:16269684, PMID:24531458, PMID:12426357, PMID:21746901, PMID:10896663

Enzyme classification: EC 2.5.1.103, presqualene diphosphate synthase
Cross-references: Reactome R-HSA-191405.5; MetaCyc RXN-12263; KEGG R00702
Comment: RHEA:22672 part of RHEA:31547. RHEA:22672 part of RHEA:32295. RHEA:22672 part of RHEA:32299
Rhea entry RHEA:22672.
